Relations of Homo sapiens PDE1A in Comparative Toxicogenomics Database, through Pathway Commons
This database curates links between chemicals and genes. Its gene-to-gene pairs are inferred by rule, often only because both genes are linked to the same chemical, so the cited papers may not show a direct effect.

PDE1A has its expression controlled by BMP4 [PMID 34480604]; EGF [PMID 34480604]; FGF1 [PMID 34480604]; FGF2 [PMID 34480604]; FGF9 [PMID 34480604]; HGF [PMID 34480604]; INHBA [PMID 34480604]; INS [PMID 28628672]; NOG [PMID 27188386]; WNT3A [PMID 34480604].
PDE1A is affected by 17beta-estradiol [PMID 31614463]; 2,2',5,5'-tetrachlorobiphenyl [PMID 36804509]; 3-isobutyl-1-methyl-7H-xanthine [PMID 28628672]; 8-Br-cAMP [PMID 20147733]; Arsenic Trioxide [PMID 26705709]; CGP 52608 [PMID 28238834]; CHIR 99021 [PMID 34480604]; L-ascorbic acid [PMID 34480604]; L-ascorbic acid 2-phosphate [PMID 34480604]; N(alpha)-methyl-L-tryptophan [PMID 31054353]; O-methyleugenol [PMID 32234424]; Silver [PMID 26551752, 27131904]; XAV939 [PMID 34480604]; amphotericin B [PMID 28534445]; arotinoid acid [PMID 34480604]; benzo[a]pyrene [PMID 17879257, 22228805, 27901495]; bisphenol A [PMID 28628672, 31601247, 33376534]; cortisol [PMID 34480604]; cytarabine [PMID 21198554]; deguelin [PMID 33512557]; dexamethasone [PMID 28628672]; dioxygen [PMID 26516004]; dorsomorphin [PMID 27188386]; entinostat [PMID 27188386]; indometacin [PMID 28628672].
PDE1A is affected by ivermectin [PMID 32959892]; methylmercury chloride [PMID 23179753]; nickel atom [PMID 24768652, 25583101]; paracetamol [PMID 26690555]; phenylmercury acetate [PMID 26272509, 27188386]; picoxystrobin [PMID 33512557]; rotenone [PMID 29428530, 33512557]; silicon dioxide [PMID 25895662]; sodium arsenite [PMID 29361514, 34032870]; succimer [PMID 26378955]; sulforaphane [PMID 31838189]; uranium atom [PMID 15672453]; valproic acid [PMID 23527032]; zoledronic acid [PMID 24714768].
PDE1A is in a complex with RORA.